Text mining of the figure suggests these Homo sapiens genes: NOS2, NOS1, NOS3
Text mining of the figure suggests these Mus musculus genes: Nos2, Nos1, Nos3

Caption: Scheme depicting interactions of the ET and NO pathway as described in this chapter. On balance, ROS-induced ET-1 production results in elevated ETA receptor activity that is not sufficiently counterbalanced by ETB receptor function. The renal tubular ETB receptor actions are mediated by NO. However, these mechanisms are unable to counteract ETA-dependent vascular and inflammatory effects.
Paper: Endothelin, Nitric Oxide, and Reactive Oxygen Species in Diabetic Kidney Disease. Jennifer S. Pollock, et al. Contrib Nephrol. ;172:149-159. PMC3957180, F1
Pathway figure: Scheme depicting interactions of the ET and NO pathway as described in this chapter
